RHEA:51276: (11S)-hydroperoxy-(9Z,12Z)-octadecadienoate = (9S)-hydroperoxy-(10E,12Z)-octadecadienoate

Left side:
- (11S)-hydroperoxy-(9Z,12Z)-octadecadienoate [(11S)-11-hydroperoxylinoleate]: CHEBI:57467; formula C18H31O4, charge -1; SMILES CCCCC/C=C\[C@@H](/C=C\CCCCCCCC(=O)[O-])OO
Right side:
- (9S)-hydroperoxy-(10E,12Z)-octadecadienoate [9(S)-HPODE(1−)]: CHEBI:60955; formula C18H31O4, charge -1; SMILES CCCCC/C=C\C=C\[C@H](CCCCCCCC(=O)[O-])OO
Reaction SMILES (left to right): CCCCC/C=C\[C@@H](/C=C\CCCCCCCC(=O)[O-])OO>>CCCCC/C=C\C=C\[C@H](CCCCCCCC(=O)[O-])OO
Status: approved, chemically balanced.

Literature: PMID:23233731, PMID:26264916
